MNXR200571: reaction in the MetaNetX namespace

Reaction: alpha-D-glucosamine 6-phosphate + N-acetyl-D-glucosamine = 6-phospho-beta-D-glucosaminyl-(1->4)-N-acetyl-D-glucosamine + H2O
Mass and charge balanced.
Compounds:
- alpha-D-glucosamine 6-phosphate (MNXM1104065; chebi:75989), C6H13NO8P, charge -1, SMILES [NH3+][C@@H]1[C@@H](O)[C@H](O)[C@@H](COP(=O)([O-])[O-])O[C@@H]1O
- N-acetyl-D-glucosamine (MNXM1105935; chebi:506227), C8H15NO6, charge 0, SMILES CC(=O)N[C@H]1C(O)O[C@H](CO)[C@@H](O)[C@@H]1O
- 6-phospho-beta-D-glucosaminyl-(1->4)-N-acetyl-D-glucosamine (MNXM1560163; metacycM:CPD0-2705), C14H26N2O13P, charge -1, SMILES CC(=O)N[C@H]1C(O)O[C@H](CO)[C@@H](O[C@@H]2O[C@H](COP(=O)([O-])[O-])[C@@H](O)[C@H](O)[C@H]2[NH3+])[C@@H]1O
- H2O (WATER; mnx:WATER), H2O, charge 0, SMILES [H]O[H]

The same reaction in each source database:
- MetaCyc RXN0-7392: 6-phospho-beta-D-glucosaminyl-(1->4)-N-acetyl-D-glucosamine + H2O => D-glucosamine 6-phosphate + N-acetyl-D-glucosamine
